Candidate Homo sapiens genes, from OCR of the figure and alias matching: MICE, XBP1, EIF2A, ATF4, SOD2, BCL2, BAX

Caption: Schematic diagram summarizing the anti-NSCLC action of butein via activation of ER stress and ROS generation. The in vivo and in vitro experiments showed that butein triggered ER stress and upregulated p-PERK, p-eIF2α levels and ATF4, CHOP, IRE1α, XBP1 expressions. Activation of ER stress further induced oxidative stress, indicated by increased ROS concentration, down-regulated SOD2 expression, decreased the MMP, decreased GSH and increased NADPH oxidase activity, which contributed to cell apoptosis, cell cycle arrest and inhibition of tumor behaviors. However, administration of 4-PBA, CHOP siRNA or NAC partially blocked the anti-NSCLC action of butein. Butein also inhibited cell adhesion, migration and invasion, and the underlying mechanisms still needs further investigation.
Paper: PERK/eIF-2α/CHOP Pathway Dependent ROS Generation Mediates Butein-induced Non-small-cell Lung Cancer Apoptosis and G2/M Phase Arrest. Shouyin Di, et al. Int J Biol Sci. 2019;15(8):1637-1653. PMC6643215, F9
Pathway figure: Schematic diagram summarizing the anti-NSCLC action of butein via activation of ER stress and ROS generation
